Organism: Staphylococcus capitis SK14
Source: RegPrecise 3
Regulator type: RNA regulatory element
Size: 1 genes in 1 operons
Method: comparative genomics reconstruction; positions are relative to the first gene's start codon

Regulated operons:
Operon ykoY
  Element: CAACTTTGTCAGAGG... at -191 (score 71.8)
  ykoY (STACA0001_0114): Membrane protein TerC, possibly involved in tellurium resistance

Regulon: yybP-ykoY regulon
Regulator family: RF00080
Regulog: yybP-ykoY - Staphylococcaceae
